Candidate Homo sapiens genes, from OCR of the figure and alias matching: DLL4, DLL3, DLL1, JAG2, JAG1

Caption: Notch signaling pathway. Notch receptors are synthesized as precursor proteins that are cleaved during transport to the cell surface where they are expressed as heterodimers. Following the binding of the ligand, placed in the surface of a neighboring cell, Notch is activated by two consecutive proteolytic cleavages that release its intracellular domain (NICD). The first proteolytic cleavage is mediated by the metalloprotease TACE, which cleaves the receptor on the extracellular side near the transmembrane domain. The second cleavage occurs within the transmembrane domain and is mediated by γ-secretase activity. This final cleavage liberates the NICD, which subsequently translocates to the nucleus where it binds to the transcription factor CBF1. This interaction converts CBF1 from a transcriptional repressor into a transcriptional activator by displacing nuclear co-repressor proteins (CoR) and by recruiting nuclear co-activator proteins (CoA).
Paper: Anti-Cancer Phytometabolites Targeting Cancer Stem Cells. Heron F.V. Torquato, et al. Curr Genomics. 2017 Apr;18(2):156-174. PMC5345336, F4
Pathway figure: Notch signaling pathway
